Left side:
- 1-(9Z-octadecenoyl)-sn-glycero-3-phospho-L-serine [1-oleoyl-sn-glycero-3-phosphoserine(1−)]: CHEBI:74617; formula C24H45NO9P, charge -1; SMILES CCCCCCCC/C=C\CCCCCCCC(=O)OC[C@@H](O)COP(=O)([O-])OC[C@H]([NH3+])C(=O)[O-]
- hexadecanoyl-CoA [palmitoyl-CoA(4−)]: CHEBI:57379; formula C37H62N7O17P3S, charge -4; SMILES CCCCCCCCCCCCCCCC(=O)SCCNC(=O)CCNC(=O)[C@H](O)C(C)(C)COP(=O)([O-])OP(=O)([O-])OC[C@H]1O[C@@H](n2cnc3c(N)ncnc32)[C@H](O)[C@@H]1OP(=O)([O-])[O-]
Right side:
- 1-(9Z)-octadecenoyl-2-hexadecanoyl-sn-glycero-3-phosphoserine [1-oleoyl-2-palmitoyl-sn-glycero-3-phospho-L-serine(1−)]: CHEBI:74909; formula C40H75NO10P, charge -1; SMILES CCCCCCCC/C=C\CCCCCCCC(=O)OC[C@H](COP(=O)([O-])OC[C@H]([NH3+])C(=O)[O-])OC(=O)CCCCCCCCCCCCCCC
- CoA [coenzyme A(4−)]: CHEBI:57287; formula C21H32N7O16P3S, charge -4; SMILES CC(C)(COP(=O)([O-])OP(=O)([O-])OC[C@H]1O[C@@H](n2cnc3c(N)ncnc32)[C@H](O)[C@@H]1OP(=O)([O-])[O-])[C@@H](O)C(=O)NCCC(=O)NCCS
Reaction SMILES (left to right): CCCCCCCC/C=C\CCCCCCCC(=O)OC[C@@H](O)COP(=O)([O-])OC[C@H]([NH3+])C(=O)[O-].CCCCCCCCCCCCCCCC(=O)SCCNC(=O)CCNC(=O)[C@H](O)C(C)(C)COP(=O)([O-])OP(=O)([O-])OC[C@H]1O[C@@H](N2C=NC3=C2N=CN=C3N)[C@H](O)[C@@H]1OP(=O)([O-])[O-]>>CCCCCCCC/C=C\CCCCCCCC(=O)OC[C@H](COP(=O)([O-])OC[C@H]([NH3+])C(=O)[O-])OC(=O)CCCCCCCCCCCCCCC.CC(C)(COP(=O)([O-])OP(=O)([O-])OC[C@H]1O[C@@H](N2C=NC3=C2N=CN=C3N)[C@H](O)[C@@H]1OP(=O)([O-])[O-])[C@@H](O)C(=O)NCCC(=O)NCCS
Status: approved, chemically balanced.

Enzymes curated in Swiss-Prot (3 proteins, 3 organisms):
- Homo sapiens (Human): MBOAT2, Membrane-bound glycerophospholipid O-acyltransferase 2 (Q6ZWT7; physiological direction left-to-right; experimental; PMID:18772128)
- Gallus gallus (Chicken): mboat2, Membrane-bound glycerophospholipid O-acyltransferase 2 (Q5ZKL6; physiological direction left-to-right; by similarity)
- Rattus norvegicus (Rat): Mboat2, Membrane-bound glycerophospholipid O-acyltransferase 2 (Q3T1J2; physiological direction left-to-right; by similarity)

Literature: PMID:18772128

These participants make up RHEA:37415: 1-(9Z-octadecenoyl)-sn-glycero-3-phospho-L-serine + hexadecanoyl-CoA = 1-(9Z)-octadecenoyl-2-hexadecanoyl-sn-glycero-3-phosphoserine + CoA
Gene Ontology function: GO:0106263 1-acylglycerophosphoserine O-acyltransferase activity
Specific form of: a 1-acyl-sn-glycero-3-phospho-L-serine + an acyl-CoA = a 1,2-diacyl-sn-glycero-3-phospho-L-serine + CoA (RHEA:33191)
